Biosynthesis of nostolysamide A, nostolysamide B in Nostoc punctiforme PCC 73102

Organism: Nostoc punctiforme PCC 73102 (NCBI taxon 63737)
Biosynthetic class: ribosomal, RiPP
Locus: CP001038.1, positions 94655-107223. Evidence linking the locus to the compound: Enzymatic assays
Annotation: completeness unknown, quality questionable.

Compounds
nostolysamide A
nostolysamide B

Genes, in cluster order
npuM (Npun_AF076, ACC84958.1; 1116 aa, + strand): type II lanthionine synthetase. predicted role: biosynthetic; domains DUF4135, LANC_like
npuA (Npun_AF077, ACC84959.1; 103 aa, + strand): precursor. predicted role: biosynthetic, additional; domains TIGR03798
npuB (Npun_AF078, ACC84960.1; 295 aa, + strand): N-acyltransferase
Npun_AF079 (ACC84961.1; 538 aa, + strand): secretion protein HlyD. predicted role: transport
Npun_AF080 (ACC84962.1; 752 aa, + strand): ABC transporter related. predicted role: transport; domains Peptidase_C39; EC 3.6.3.30
Npun_AF081 (ACC84963.1; 964 aa, + strand): ABC transporter related. predicted role: transport; EC 3.6.3.27

References: PMID 35027450